Pathway: UMP biosynthesis via de novo pathway
Organism: Acaryochloris marina (strain MBIC 11017)

Class: Pyrimidine metabolism

Sub-pathway: (S)-dihydroorotate from bicarbonate
Step 2 of 3: Aspartate carbamoyltransferase catalytic subunit, gene pyrB (AM1_1883), UniProt B0CED7, EC 2.1.3.2
  carbamoyl phosphate + L-aspartate = N-carbamoyl-L-aspartate + phosphate + H(+) [RHEA:20013]
  Evidence for the pathway: by sequence model
Step 3 of 3: Dihydroorotase, gene pyrC (AM1_5644), UniProt B0CF78, EC 3.5.2.3
  (S)-dihydroorotate + H2O = N-carbamoyl-L-aspartate + H(+) [RHEA:24296]
  Cofactors: Zn(2+)
  Evidence for the pathway: by sequence model

Sub-pathway: orotate from (S)-dihydroorotate (quinone route)
Step 1 of 1: Dihydroorotate dehydrogenase (quinone), gene pyrD (AM1_1640), UniProt B0CA74, EC 1.3.5.2
  (S)-dihydroorotate + a quinone = orotate + a quinol [RHEA:30187]
  Cofactors: FMN
  Location: Cell membrane; Peripheral membrane protein
  Evidence for the pathway: by sequence model
